Enzyme: CaMK1
Species: Mus musculus
Database: iPTMnet
Note: the organism is that of the substrates

Substrates (phosphorylation sites) (4):
- Atf1 (activating transcription factor 1): S63 (UniProt); PMID 18690222
- Cdkn1b (cyclin dependent kinase inhibitor 1B): T170 (UniProt); PMID 23707388
- Creb1 (cAMP responsive element binding protein 1): S119 (UniProt); PMID 11970866
- Hdac5 (histone deacetylase 5): S250 (UniProt); S488 (UniProt); PMID 17468767
